Listeria monocytogenes 10403S: enzymatic reactions outside pathways, EC 4.4

Source: 10403s_RastCyc

Reactions:
- selenocysteine + an reduced unknown electron acceptor <=> L-alanine + selenide + an oxidized unknown electron acceptor + H+ (EC 4.4.1.16; SELENOCYSTEINE-LYASE-RXN)
   enzyme: Cysteine desulfurase (EC 2.8.1.7), SufS subfamily, encoded by LMRG_01835
